Regulon: CJA_1242 regulon
Species: Cellvibrio japonicus Ueda107
Database: RegPrecise 3
Regulator family: GntR/Others
Regulator locus tag: CJA_1242
Regulog: CJA_1242 - Oceanospirillales/Alteromonadales
Regulator type: Transcription factor
Size: 3 genes in 1 operons
Method: comparative genomics reconstruction; positions are relative to the first gene's start codon

Regulated operons:
- uahA-ureA-CJA_1242. Site: ACTTGTATCCAAGA at -39 (score 5.1). Genes: uahA (CJA_1244): Allophanate hydrolase (EC 3.5.1.54)/urea amidolyase; ureA (CJA_1243): Urea carboxylase/Allophanate hydrolase subunit 2; CJA_1242: Transcriptional regulator, GntR family.
